Relations of Homo sapiens KLHDC3 in Comparative Toxicogenomics Database, through Pathway Commons
Gene-to-gene relations here were derived automatically, often by joining two papers through a shared chemical. They need not mean that one gene acts on the other.

KLHDC3 has its expression controlled by PPARA [PMID 19710929].
KLHDC3 is affected by (-)-epigallocatechin 3-gallate [PMID 22079256]; Enterolactone [PMID 19167446]; Resveratrol [PMID 23557933]; aristolochic acid A [PMID 33212167]; benzo[a]pyrene [PMID 27901495]; benzo[a]pyrene diol epoxide I [PMID 20018196]; bisphenol A [PMID 25181051, 30903817]; coumestrol [PMID 19167446]; cyclosporin A [PMID 20106945, 25562108]; doxorubicin [PMID 29803840]; paracetamol [PMID 21420995]; pirinixic acid [PMID 19710929]; potassium chromate [PMID 22079256]; selenomethionine [PMID 17222674]; temozolomide [PMID 31758290]; tert-butyl hydroperoxide [PMID 15336504].